FTL: pathway-derived functional interactions
Reactome functional interaction network. Organism: Homo sapiens.

FTL is functionally linked, without direction, to [same complex, shared input] CLINT1, PUM1, SCARA5, SH3D19.